Growth differentiation factor 15 in cancer cachexia (Review)
Role of growth differentiation factor 15 in cancer cachexia (Review). Tingting Ling, et al. Oncol Lett. 2023 Nov;26(5):462. PMC10534279, F4

Roles and mechanisms of GDF15 in CC. Solid lines indicate demonstrated mechanisms and dashed lines indicate possible mechanisms. GDF15 initiates the phosphorylation of ERK, Akt and PLCγ via GFRAL/RET signaling to mediate anorexia, muscle atrophy and fat loss in CC; the antibody 3P10 can inhibit these processes. Binding of GDF15 to TGFβRII and TGFβRI leads to the phosphorylation of ERK1/2 and STAT3. This pathway downregulates NPY and upregulates POMC to induce anorexia. Reduced food intake indirectly contributes to muscle wasting and fat depletion in cancer cachexia. Activation of MAP3K11/GDF15 and Bcl-2/caspase-3 apoptotic pathways is responsible for CC muscle atrophy, but their specific receptors are unknown. GDF15 may also reduce muscle mass through the TAK-1/NF-κB signaling pathway, and downregulates the expression of miR-1, miR-133a and miR-499 in muscle. In addition, GDF15 may promote muscle atrophy and fat loss by stimulating the HPA axis. Moreover, the GDF15/Smad2/3 pathway may be involved in CC-induced anemia. High levels of GDF15 directly inhibit the expression of hepcidin, which could further trigger anemia and muscle wasting in CC. GDF15, growth differentiation factor 15; CC, cancer cachexia; ERK, extracellular signal-regulated kinase; PLCγ, phospholipase C γ; GFRAL, glial cell-derived neurotrophic factor receptor α-like; RET, ret proto-oncogene; TGFβRII, type II transforming growth factor-β receptor; TGFβRI, type I transforming growth factor-β receptor; ERK1/2, extracellular signal-regulated kinase1/2; STAT3, signal transducer and activator of transcription 3; NPY, neuropeptide Y; POMC, pro-opiomelanocortin; MAP3K11, mitogen-activated protein kinase 11; Bcl-2, B cell lymphoma-2; TAK-1, transforming growth factor-β-activating kinase-1; NF-κB, nuclear factor-κB; miR, microRNA; HPA, hypothalamus-pituitary-adrenal; CRH, corticotropin-releasing hormone; GC, glucocorticoids; ZAG, zinc-α2-glycoprotein; β3-AR, β3-adrenergic receptor; MuRF1, muscle ring finger 1; Bax, Bcl-2 associated X protein; RANK, receptor activation of NF-κB; RANKL, RANK ligand; CCL2, CC motif chemokine ligand 2; p, phosphorylation.

Automatic matches of the figure's words to Homo sapiens gene names (unchecked): TGFBR1, STAT3, POMC, NPY, GFRAL, CRH, GC, RET, MAP3K11, GDF15, BAX, CCL2, SMAD2, SMAD3, SMAD4
